estrone 3-O-(beta-D-glucuronate) + 3'-phosphoadenylyl sulfate = estrone 3-O-(3-sulfo-beta-D-glucuronate) + adenosine 3',5'-bisphosphate + H(+)
Rhea reaction RHEA:68676

Left side:
- estrone 3-O-(beta-D-glucuronate) [estrone 3-O-(β-D-glucuronide)(1−)]: CHEBI:136634; formula C24H29O8, charge -1; SMILES C[C@]12CC[C@@H]3c4ccc(O[C@@H]5O[C@H](C(=O)[O-])[C@@H](O)[C@H](O)[C@H]5O)cc4CC[C@H]3[C@@H]1CCC2=O
- 3'-phosphoadenylyl sulfate [3'-phosphonato-5'-adenylyl sulfate(4−)]: CHEBI:58339; formula C10H11N5O13P2S, charge -4; SMILES Nc1ncnc2c1ncn2[C@@H]1O[C@H](COP(=O)([O-])OS(=O)(=O)[O-])[C@@H](OP(=O)([O-])[O-])[C@H]1O
Right side:
- estrone 3-O-(3-sulfo-beta-D-glucuronate) [estrone 3-O-(3-sulfo-β-D-glucuronide)(2−)]: CHEBI:178101; formula C24H28O11S, charge -2; SMILES C[C@]12CC[C@@H]3c4ccc(O[C@@H]5O[C@H](C(=O)[O-])[C@@H](O)[C@H](OS(=O)(=O)[O-])[C@H]5O)cc4CC[C@H]3[C@@H]1CCC2=O
- adenosine 3',5'-bisphosphate [adenosine 3',5'-bismonophosphate(4−)]: CHEBI:58343; formula C10H11N5O10P2, charge -4; SMILES Nc1ncnc2c1ncn2[C@@H]1O[C@H](COP(=O)([O-])[O-])[C@@H](OP(=O)([O-])[O-])[C@H]1O
- H(+) [hydron]: CHEBI:15378; formula H, charge 1; SMILES [H+]
Reaction SMILES (left to right): [H][C@@]12CCC3=C(C=CC(O[C@@H]4O[C@H](C(=O)[O-])[C@@H](O)[C@H](O)[C@H]4O)=C3)[C@@]1([H])CC[C@]1(C)C(=O)CC[C@@]21[H].NC1=NC=NC2=C1N=CN2[C@@H]1O[C@H](COP(=O)([O-])OS(=O)(=O)[O-])[C@@H](OP(=O)([O-])[O-])[C@H]1O>>[H][C@@]12CCC3=C(C=CC(O[C@@H]4O[C@H](C(=O)[O-])[C@@H](O)[C@H](OS(=O)(=O)[O-])[C@H]4O)=C3)[C@@]1([H])CC[C@]1(C)C(=O)CC[C@@]21[H].NC1=NC=NC2=C1N=CN2[C@@H]1O[C@H](COP(=O)([O-])[O-])[C@@H](OP(=O)([O-])[O-])[C@H]1O.[H+]
Status: approved, chemically balanced.

Enzymes curated in Swiss-Prot (4 proteins, 4 organisms):
- Homo sapiens (Human): CHST10, Carbohydrate sulfotransferase 10 (O43529; physiological direction left-to-right; experimental; PMID:23269668)
- Mus musculus (Mouse): Chst10, Carbohydrate sulfotransferase 10 (Q6PGK7; physiological direction left-to-right; by similarity)
- Pongo abelii (Sumatran orangutan) (Pongo pygmaeus abelii): CHST10, Carbohydrate sulfotransferase 10 (Q5RBZ6; physiological direction left-to-right; by similarity)
- Rattus norvegicus (Rat): Chst10, Carbohydrate sulfotransferase 10 (O54702; physiological direction left-to-right; by similarity)

Literature: PMID:23269668
